Organism: Saccharolobus islandicus (strain M.14.25 / Kamchatka #1) (Sulfolobus islandicus)

Member: Probable GTP 3',8-cyclase, gene moaA (M1425_1741), UniProt C3MXF3, EC 4.1.99.22
  GTP + AH2 + S-adenosyl-L-methionine = (8S)-3',8-cyclo-7,8-dihydroguanosine 5'-triphosphate + 5'-deoxyadenosine + L-methionine + A + H(+) [RHEA:49576]
  Cofactors: [4Fe-4S] cluster
  Function: Catalyzes the cyclization of GTP to (8S)-3',8-cyclo-7,8-dihydroguanosine 5'-triphosphate.
  Evidence for the pathway: by sequence model

Pathway: molybdopterin biosynthesis (cofactor biosynthesis) in Saccharolobus islandicus (strain M.14.25 / Kamchatka #1) (Sulfolobus islandicus).
